A KEGG ortholog group

[Reactions catalysed]
- LysW-gamma-L-alpha-aminoadipate 6-semialdehyde + L-Glutamate <=> LysW-gamma-L-lysine + 2-Oxoglutarate (R09778)
- LysW-L-glutamate 5-semialdehyde + L-Glutamate <=> LysW-L-ornithine + 2-Oxoglutarate (R10932)

[Pathways]
- Arginine biosynthesis (map00220)
- Lysine biosynthesis (map00300)
- Metabolic pathways (map01100)
- Biosynthesis of secondary metabolites (map01110)
- 2-Oxocarboxylic acid metabolism (map01210)
- Biosynthesis of amino acids (map01230)

[Modules]
- Lysine biosynthesis, mediated by LysW, 2-aminoadipate => lysine (M00031)
- Ornithine biosynthesis, mediated by LysW, glutamate => ornithine (M00763)

[Functional classification]
- KEGG Orthology (KO) > Brite Hierarchies > Protein families: metabolism > Amino acid related enzymes
- Enzymes > 2. Transferases > 2.6  Transferring nitrogenous groups > 2.6.1  Transaminases > 2.6.1.118  [amino-group carrier protein]-gamma-(L-lysyl)-L-glutamate aminotransferase
- Enzymes > 2. Transferases > 2.6  Transferring nitrogenous groups > 2.6.1  Transaminases > 2.6.1.124  [amino-group carrier protein]-gamma-(L-ornithyl)-L-glutamate aminotransferase
- Amino acid related enzymes > Aminotransferase (transaminase) > Class III

Name of this ortholog: [amino-group carrier protein]-gamma-(L-lysyl/L-ornithyl)-L-glutamate aminotransferase
KEGG ortholog K05830
Symbol: lysJ, argD
EC: 2.6.1.118, 2.6.1.124

[Cross-references]
- COG: COG0160 COG4992

[References]
- Miyazaki J et al. Functional and evolutionary relationship between arginine biosynthesis and prokaryotic lysine biosynthesis through alpha-aminoadipate. J Bacteriol 183:5067-73 (2001) doi:10.1128/JB.183.17.5067-5073.2001
- Horie A et al. Discovery of proteinaceous N-modification in lysine biosynthesis of Thermus thermophilus. Nat Chem Biol 5:673-9 (2009) doi:10.1038/nchembio.198
- Ouchi T et al. Lysine and arginine biosyntheses mediated by a common carrier protein in Sulfolobus. Nat Chem Biol 9:277-83 (2013) doi:10.1038/nchembio.1200
